Heat-labile Enterotoxins as Adjuvants or Anti-Inflammatory Agents
Heat-labile Enterotoxins as Adjuvants or Anti-Inflammatory Agents. Shuang Liang, et al. Immunol Invest. ;39(4-5):449-467. PMC2819675, F2

LT-IIb-B5 activates the TLR2/TLR1 heterodimer and induces NF-κB-dependent production of proinflammatorry cytokines (; ; ). In contrast, the holotoxin does not interact with TLR2/TLR1 due to A subunit-dependent steric hindrance (; ). However, upon GD1a binding and internalization of the holotoxin, the ADP-ribosyltransferase activity of its A subunit activates the Gsα component of adenylate cyclase (AC). This leads to elevation of intracellular cAMP, activation of cAMP-dependent PKA, and inhibition of NF-κB-dependent transcription of proinflammatory cytokines (e.g., TNF-α) (). This cAMP-dependent antagonistic action is not restricted to LT-IIb, since both CT and LT-IIa can similarly inhibit LT-IIb-B5-induced cell activation (). The cAMP signaling pathway was shown to also inhibit IL-12 expression through suppression of the interferon regulatory factor-8 (a critical transcription factor for IL-12 p35 and p40 gene expression) (). It is possible that, in addition to CT (), other cAMP-inducing enterotoxins can also inhibit IL-12 transcription.

Candidate Homo sapiens genes, from OCR of the figure and alias matching: ADCY9, ADCY7, PRKAR1B, PRKAR1A, ADCY10, ADCY4, PRKAR2A, PRKACG, ADCY5, PRKACA, ADCY2, PRKAR2B, PRKACB, ADCY6, IRF8, ADCY3, ADCY8, IL12A, ADCY1, NFKB1, IL12B
